MNXR166639: dimethyl sulfide:cytochrome c2 reductase

Reaction: 2 Fe(III)-[cytochrome c2] (MNXM1090119) + dimethyl sulfide (MNXM444) + H2O (WATER) = 2 Fe(II)-[cytochrome c2] (MNXM1090120) + dimethyl sulfoxide (MNXM745)
Not balanced or not checked.
Compounds:
- Fe(III)-[cytochrome c2] (MNXM1090119; rheaG:10429)
- dimethyl sulfide (MNXM444; chebi:17437), C2H6S, charge 0, SMILES CSC
- H2O (WATER; mnx:WATER), H2O, charge 0, SMILES [H]O[H]
- Fe(II)-[cytochrome c2] (MNXM1090120; rheaG:10430)
- dimethyl sulfoxide (MNXM745; chebi:28262), C2H6OS, charge 0, SMILES CS(C)=O
EC numbers: 1.8.2.4 (dimethyl sulfide:cytochrome c2 reductase)

The same reaction in each source database:
- Rhea 30227: 2 Fe(III)-[cytochrome c2] + dimethyl sulfide + H2O = 2 Fe(II)-[cytochrome c2] + dimethyl sulfoxide + 2 H(+)
